a 3'-end 3'-phospho-ribonucleotide-RNA (cpd42004) in ModelSEED biochemistry

Formed in:
- H2O + a ribonucleotidyl-ribonucleotide-RNA <=> H+ + a 3'-end 3'-phospho-ribonucleotide-RNA + a 5'-end dephospho-ribonucleoside-RNA (rxn56452)
- H2O + a 3'-end 2',3'-cyclophospho-ribonucleotide-RNA <=> H+ + a 3'-end 3'-phospho-ribonucleotide-RNA (rxn56453)
Consumed in:
- GTP + a 3'-end 3'-phospho-ribonucleotide-RNA <=> PPi + GMP + a 3'-end 2',3'-cyclophospho-ribonucleotide-RNA (rxn48872)
- ATP + a 3'-end 3'-phospho-ribonucleotide-RNA <=> PPi + AMP + a 3'-end 2',3'-cyclophospho-ribonucleotide-RNA (rxn49584)
- GTP + a 3'-end 3'-phospho-ribonucleotide-RNA + a 5'-end dephospho-ribonucleoside-RNA <=> PPi + GMP + a ribonucleotidyl-ribonucleotide-RNA (rxn56458)
- H+ + a 3'-end 3'-phospho-ribonucleotide-RNA + N(pros)-(5'-guanosyl-phosphono)-L-histidyl-[RNA ligase] <=> a 3'-terminal ribonucleotide 3'-(5'-diphosphoguanosine)-RNA + L-histidyl-[RNA ligase] (rxn56461)